RHEA:53380: tRNA-dihydrouridine(16/17) synthase [NAD(P)(+)]

Enzyme classification: EC 1.3.1.88, tRNA-dihydrouridine(16/17) synthase [NAD(P)(+)]
Equation: 5,6-dihydrouridine(16) in tRNA + NAD(+) = uridine(16) in tRNA + NADH + H(+)
Left side:
- 5,6-dihydrouridine(16) in tRNA: GENERIC:13543; reactive part 5,6-dihydrouridine 5'-phosphate residue (CHEBI:74443, position 16)
- NAD(+) [NAD(1−)]: CHEBI:57540; formula C21H26N7O14P2, charge -1; SMILES NC(=O)c1ccc[n+]([C@@H]2O[C@H](COP(=O)([O-])OP(=O)([O-])OC[C@H]3O[C@@H](n4cnc5c(N)ncnc54)[C@H](O)[C@@H]3O)[C@@H](O)[C@H]2O)c1
Right side:
- uridine(16) in tRNA: GENERIC:13544; reactive part UMP residue (CHEBI:65315, position 16)
- NADH [NADH(2−)]: CHEBI:57945; formula C21H27N7O14P2, charge -2; SMILES NC(=O)C1=CN([C@@H]2O[C@H](COP(=O)([O-])OP(=O)([O-])OC[C@H]3O[C@@H](n4cnc5c(N)ncnc54)[C@H](O)[C@@H]3O)[C@@H](O)[C@H]2O)C=CC1
- H(+) [hydron]: CHEBI:15378; formula H, charge 1; SMILES [H+]
Reaction SMILES (left to right): *O[C@H]1[C@@H](O)[C@H](N2CCC(=O)NC2=O)O[C@@H]1COP(*)(=O)[O-].NC(=O)C1=CC=C[N+]([C@@H]2O[C@H](COP(=O)([O-])OP(=O)([O-])OC[C@H]3O[C@@H](N4C=NC5=C4N=CN=C5N)[C@H](O)[C@@H]3O)[C@@H](O)[C@H]2O)=C1>>*O[C@H]1[C@@H](O)[C@H](N2C=CC(=O)NC2=O)O[C@@H]1COP(*)(=O)[O-].NC(=O)C1=CN([C@@H]2O[C@H](COP(=O)([O-])OP(=O)([O-])OC[C@H]3O[C@@H](N4C=NC5=C4N=CN=C5N)[C@H](O)[C@@H]3O)[C@@H](O)[C@H]2O)C=CC1.[H+]
Status: approved, chemically balanced.
Gene Ontology function: GO:0102262 tRNA-dihydrouridine16 synthase activity
Cross-references: MetaCyc RXN-12454
Specific form of: a 5,6-dihydrouridine in tRNA + NAD(+) = a uridine in tRNA + NADH + H(+) (RHEA:54452)

Enzymes curated in Swiss-Prot (28 proteins, 28 organisms):
- Escherichia coli (strain K12): dusC, tRNA-dihydrouridine(16) synthase (P33371; experimental; PMID:25902496)
- Homo sapiens (Human): DUS1L, tRNA-dihydrouridine(16/17) synthase [NAD(P)(+)]-like (Q6P1R4; physiological direction right-to-left; experimental; PMID:39354220, PMID:34798057)
- Saccharomyces cerevisiae (strain ATCC 204508 / S288c) (Baker's yeast): DUS1, tRNA-dihydrouridine(16/17) synthase [NAD(P)(+)] (P53759; physiological direction right-to-left; experimental; PMID:12003496)
- Aquipseudomonas alcaligenes (Pseudomonas alcaligenes): dusC, tRNA-dihydrouridine(16) synthase (Q9AMN9; by sequence model)
- Azotobacter vinelandii: dusC, tRNA-dihydrouridine(16) synthase (P96192; by sequence model)
- Cupriavidus necator (strain ATCC 17699 / DSM 428 / KCTC 22496 / NCIMB 10442 / H16 / Stanier 337) (Ralstonia eutropha): dusC, tRNA-dihydrouridine(16) synthase (O68273; by sequence model)
- Escherichia coli O157:H7: dusC, tRNA-dihydrouridine(16) synthase (Q8XEC6; by sequence model)
- Escherichia coli O6:H1 (strain CFT073 / ATCC 700928 / UPEC): dusC, tRNA-dihydrouridine(16) synthase (Q8FFV5; by sequence model)
- Haemophilus ducreyi (strain 35000HP / ATCC 700724): dusC, tRNA-dihydrouridine(16) synthase (Q7VKU5; by sequence model)
- Haemophilus influenzae (strain ATCC 51907 / DSM 11121 / KW20 / Rd): dusC, tRNA-dihydrouridine(16) synthase (P44606; by sequence model)
- Mus musculus (Mouse): Dus1l, tRNA-dihydrouridine(16/17) synthase [NAD(P)(+)]-like (Q8C2P3; physiological direction right-to-left; by similarity)
- Neisseria meningitidis serogroup A / serotype 4A (strain DSM 15465 / Z2491): dusC, tRNA-dihydrouridine(16) synthase (Q9JUP6; by sequence model)
- Neisseria meningitidis serogroup B (strain ATCC BAA-335 / MC58): dusC, tRNA-dihydrouridine(16) synthase (Q9JZL5; by sequence model)
- Pasteurella multocida (strain Pm70): dusC, tRNA-dihydrouridine(16) synthase (Q9CJW1; by sequence model)
- Pseudomonas aeruginosa (strain ATCC 15692 / DSM 22644 / CIP 104116 / JCM 14847 / LMG 12228 / 1C / PRS 101 / PAO1): dusC, tRNA-dihydrouridine(16) synthase (Q9HZ95; by sequence model)
- Pseudomonas putida (strain ATCC 47054 / DSM 6125 / CFBP 8728 / NCIMB 11950 / KT2440): dusC, tRNA-dihydrouridine(16) synthase (Q88LF2; by sequence model)
- Pseudomonas syringae pv. tomato (strain ATCC BAA-871 / DC3000): dusC, tRNA-dihydrouridine(16) synthase (Q884C6; by sequence model)
- Ralstonia nicotianae (strain ATCC BAA-1114 / GMI1000) (Ralstonia solanacearum): dusC, tRNA-dihydrouridine(16) synthase (Q8XYX1; by sequence model)
- Rattus norvegicus (Rat): Dus1l, tRNA-dihydrouridine(16/17) synthase [NAD(P)(+)]-like (Q8K582; physiological direction right-to-left; by similarity)
- Salmonella typhi: dusC, tRNA-dihydrouridine(16) synthase (Q8Z5B2; by sequence model)
- Salmonella typhimurium (strain LT2 / SGSC1412 / ATCC 700720): dusC, tRNA-dihydrouridine(16) synthase (Q8ZNM4; by sequence model)
- Schizosaccharomyces pombe (strain 972 / ATCC 24843) (Fission yeast): dus1, tRNA-dihydrouridine(16/17) synthase [NAD(P)(+)] (Q9HGN6; physiological direction right-to-left; curator inference; PMID:34798057)
- Shewanella oneidensis (strain ATCC 700550 / JCM 31522 / CIP 106686 / LMG 19005 / NCIMB 14063 / MR-1): dusC, tRNA-dihydrouridine(16) synthase (Q8EFG7; by sequence model)
- Shigella flexneri: dusC, tRNA-dihydrouridine(16) synthase (Q7UC91; by sequence model)
- Vibrio cholerae serotype O1 (strain ATCC 39315 / El Tor Inaba N16961): dusC, tRNA-dihydrouridine(16) synthase (Q9KT00; by sequence model)
- Vibrio parahaemolyticus serotype O3:K6 (strain RIMD 2210633): dusC, tRNA-dihydrouridine(16) synthase (Q87N01; by sequence model)
- Vibrio vulnificus (strain CMCP6): dusC, tRNA-dihydrouridine(16) synthase (Q8DAH1; by sequence model)
- Yersinia pestis: dusC, tRNA-dihydrouridine(16) synthase (Q8ZGV2; by sequence model)

Literature: PMID:12003496, PMID:14970222, PMID:25902496
